Pathway figure: Model of light-stimulated transcriptional responses in MED134
Paper: Light-induced transcriptional responses associated with proteorhodopsin-enhanced growth in a marine flavobacterium. Hiroyuki Kimura, et al. ISME J. 2011 Oct;5(10):1641-1651. PMC3176510, F6

Caption: Model of light-stimulated transcriptional responses in MED134. Proton-pumping processes and retinal biosynthetic pathway are shown in left, whereas central metabolic pathways, such as glycolysis, pentose phosphate cycle, and TCA cycle, are in right. The color of arrows and membrane proteins indicate the value of L2/D4 ratio. The ratio is calculated based on abundance of reads for each gene normalized by total number of protein-encoding reads for each sample. PR, proteorhodopsin; PP, pyrophosphatase; SDH, succinate dehydrogenase; Cyt, cytochrome oxidase; NHA, Na+/H+ antiporter.
